Curated chemical-gene interactions, Comparative Toxicogenomics Database
Organism: Salmo salar

Effects on cell and tissue processes:
- [Dichlorodiphenyl Dichloroethylene affects cellular carbohydrate metabolic process] which results in increased abundance of the compound, in Hepatocytes, Cells, Cultured (PMID 29148584)

Compound: Pyruvic Acid (MeSH D019289)
